Cpox (MGI:MGI:104841)
GO-CAM causal activity model. Organism: Mus musculus.

Annotated activities:
- Cpox has P-type sodium:potassium-exchanging transporter activity [author statement supported by traceable reference: PMID 12470976]
- Cpox has coproporphyrinogen oxidase activity [direct assay: PMID 8407975]
- Cpox acts causally upstream of or within heme biosynthetic process [direct assay: PMID 8407975]
- Cpox acts causally upstream of or within potassium ion transport [author statement supported by traceable reference: PMID 12470976]
- Cpox acts causally upstream of or within sodium ion transport [author statement supported by traceable reference: PMID 12470976]
- Cpox has structural constituent of eye lens [mutant phenotype: PMID 12470976]
Other statements:
- Cpox (located in mitochondrion (part of brain)) [high throughput direct assay: PMID 14651853]
- Cpox (located in mitochondrion (part of liver)) [high throughput direct assay: PMID 14651853]
- Cpox (located in mitochondrion (part of metanephros)) [high throughput direct assay: PMID 14651853]
- Cpox (located in mitochondrion) [direct assay: PMID 8407975]